Subunit: HSP90AA1
Organism: Homo sapiens

Complexes listed under this subunit:
HSP90AA1, PPP5C [PDB; PDB:2bug]
AIP x2, HSP90AA1 x2 [PDB; PDB:4aif]
NR3C1, HSP90AA1 x2, FKBP4 [PDB; PDB:8ffv]
NR3C1, HSP90AA1 x2, FKBP5 [PDB; PDB:8ffw]
NR3C1, HSP90AA1 x2, PTGES3 [PDB; PDB:7krj]
HSP90AA1 x2, FKBP5, PTGES3 [PDB; PDB:7l7i]
PROCR_HSP90AA1: HSP90AA1, PROCR [CellChatDB]
NR3C1, HSP90AA1 x2, HSPA1A x2, STIP1 [PDB; PDB:7kw7]
HSP90AA1 x2, RPAP3 x4 [PDB; PDB:4cgv, PDB:4cgw, PDB:6fdp]
NMNAT2-HSP90 complex: HSP90AA1, NMNAT2 [CORUM; PMID 27254664]
ILK-HSP90-CDC37 complex: HSP90AA1, ILK, CDC37 [CORUM; PMID 15882985]
GSK3B-HSP90AA1-PKM2 complex: HSP90AA1, PKM, GSK3B [CORUM; PMID 29262861]
HT_SC_Cluster94: HSP90AA1, HSP90AB1, HSP90B1, STIP1, PPID, PPIL6 [Compleat]
Hsp90-p23 complex: HSP90AA1 x2, PTGES3 [CORUM, PDB; PMID 16403413; PDB:7l7j]
HSP90-FKBP38-CAM-Ca(2+) complex: HSP90AA1, P62158, FKBP8 [CORUM; PMID 17379601]
NOS3-HSP90 complex, VEGF induced: HSP90AA1, NOS3 [CORUM, Compleat; PMID 11425855]
Mt3-Hsp84-Ck complex: CKM, HSP90AA1, HSP90AB1, CKB, MT3 [Compleat; PMID 17018872]
HSP90-CIP1-FKBPL complex: HSP90AA1, CDKN1A, FKBPL [CORUM, Compleat; PMID 15664193]
NOS3-HSP90-AKT complex, VEGF induced: HSP90AA1, NOS3, AKT1 [CORUM, Compleat; PMID 11425855]
HSP90-FKBP38-CAM-Ca(2+) complex: HSP90AA1, HSP90AB1, CALM3, FKBP8 [Compleat; PMID 17379601]
HSP90AA1 x2 [PDB; PDB:3r4o, PDB:3r4n, PDB:4l93, PDB:6cyg, PDB:2bt0, PDB:3rlp, PDB:4awp, PDB:2xab]
CDC37-HSP90AA1-HSP90AB1-MAP3K11 complex: HSP90AA1, HSP90AB1, CDC37, MAP3K11 [CORUM, Compleat; PMID 15001580]
Kinase maturation complex 2: TBKBP1, HSP90AA1, HSP90AB1, TRAF2, CDC37, TANK, AZI2, TBK1 [CORUM, Compleat; PMID 14743216]
IKBKB-CDC37-KIAA1967-HSP90AB1-HSP90AA1 complex: IKBKB, HSP90AA1, HSP90AB1, CDC37, CCAR2 [CORUM, Compleat; PMID 14743216]
TNF-alpha/NF-kappa B signaling complex 8: HSP90AA1, HSP90AB1, FKBP5, IKBKE, CDC37, KTN1 [CORUM, Compleat; PMID 14743216]
HSP90A-CDC37 chaperone complex: HSP90AA1 x2, CDC37 x2 [ComplexPortal, PDB, SPIKE; PMID 18359116, 19387550, 14755292; PDB:2k5b]
9S-cytosolic aryl hydrocarbon (Ah) receptor non-ligand activated complex: AIP, HSP90AA1, HSP90AB1, AHR [Compleat; PMID 1310021]
TNF-alpha/NF-kappa B signaling complex 7: MAP3K7, HSP90AA1, HSP90AB1, FKBP5, TAB1, CDC37, TAB3, TAB2 [CORUM, Compleat; PMID 14743216]
TNF-alpha/NF-kappa B signaling complex 10: CHUK, HSP90AA1, HSP90AB1, TXLNA, NFKBIB, CDC37, ATG16L1, CCAR1, TBK1, IKBKG [CORUM, Compleat; PMID 14743216]
TNF-alpha/NF-kappa B signaling complex 6: IKBKB, CHUK, HSP90AA1, HSP90AB1, FBL, RPL4, RPS13, RPS11, RPL30, RPL8, RPL6, CDC37, MAP3K14, IKBKG [CORUM, Compleat; PMID 14743216]
Kinase maturation complex 1: HSP90AA1, HSP90AB1, YWHAQ, YWHAB, HSPA4, YWHAG, YWHAE, YWHAZ, YWHAH, MAP2K5, CDC37, TRAF7, MARK2, MAP3K3, PDRG1, PFDN2 [CORUM, Compleat; PMID 14743216]
HT_DM_Cluster6: IPO5, KPNA3, KPNA4, SLC27A2, XPO1, ATP2A1, KPNA5, SURF4, KDELR3, RANBP6, KPNA6, CDS2, RPN2, ATP1A1, HSP90AA1, HSP90AB1, RAP2A, ATP1A3, PRKCSH, HSP90B1, ATP2A2, RAB5A, ATP4A, VDAC1, KDELR1, STOM, PPP2R1A, PPP2R1B, KDELR2, ATP5F1C, SSR2, VDAC2, RPS10, PPT1, ATP1A2, RAB5C, SSR4, KPNA1, ATP12A, RAB2A, RAB5B, RAP2B, SEC61A1, RAB1A, TUSC3, ATP1A4, TECRL, SLC27A4, SLC27A1, SLC30A10, SLC35F6, RDH13, STOML3, RDH11, RAB2B, CHPT1, CDS1, ATP2A3, RDH12, IPO9, MAGT1, RAB1B, EHD4, EHD1, SEC61A2, RDH14, OSTC, AGPAT4, AGPAT3, TECR, EHD3, EHD2, STOML2, VDAC3, SLC27A6, RAP2C, NFS1, CEPT1, SLC30A1 [Compleat; PMID 22036573]